Listeria monocytogenes 10403S: transport reactions (part 2 of 2)

Source: 10403s_RastCyc

Reactions (part 2 of 2):
- an aminoglycoside [out] + phosphoenolpyruvate [in] => an aminoglycoside [in] + pyruvate [in] (TRANS-RXNAB3-33; location: plasma membrane (sensu Gram-positive Bacteria))
   enzyme: FIG008206: Aminoglycoside phosphotransferase, encoded by LMRG_01235; evidence: computational
- a β-glucoside [out] + phosphoenolpyruvate [in] => a β-glucoside [in] + pyruvate [in] (TRANS-RXNAB3-63; location: plasma membrane (sensu Gram-positive Bacteria))
   enzyme: predicted transporter complex of a beta-glucoside, encoded by LMRG_01914 + LMRG_01917 + LMRG_01915; evidence: computational
- dihydroxyacetone-6-phosphate [in] + pyruvate [in] => dihydroxyacetone [out] + phosphoenolpyruvate [in] (TRANS-RXNAB3-70; location: plasma membrane (sensu Gram-positive Bacteria))
   enzyme: predicted transporter complex of dihydroxyacetone, encoded by LMRG_02000 + LMRG_02002 + LMRG_02001; evidence: computational
- 6-phospho-β-D-glucosyl-(1,4)-D-glucose [in] + pyruvate [in] => cellobiose [out] + phosphoenolpyruvate [in] (TRANS-RXNAB3-43; location: plasma membrane (sensu Gram-positive Bacteria))
   enzyme: FIG001362: Cellobiose phosphotransferase system YdjC-like protein, encoded by LMRG_00007; evidence: computational
- 6-phospho-β-D-glucosyl-(1,4)-D-glucose [in] + pyruvate [in] => cellobiose [out] + phosphoenolpyruvate [in] (TRANS-RXNAB3-56; location: plasma membrane (sensu Gram-positive Bacteria))
   enzyme: FIG001362: Cellobiose phosphotransferase system YdjC-like protein, encoded by LMRG_02963; evidence: computational
- lactose 6-phosphate [in] + pyruvate [in] => lactose [out] + phosphoenolpyruvate [in] (TRANS-RXNAB3-9; location: plasma membrane (sensu Gram-positive Bacteria))
   enzyme: FIG006895: PTS system, lactose/cellobiose specific IIB subunit, encoded by LMRG_02195; evidence: computational
- fructose [out] + phosphoenolpyruvate [in] => fructose [in] + pyruvate [in] (TRANS-RXNAB3-54; location: plasma membrane (sensu Gram-positive Bacteria))
   enzyme: PTS system, mannose/fructose/sorbose family, IID component, encoded by LMRG_02453; evidence: computational
- fructose [out] + phosphoenolpyruvate [in] => fructose [in] + pyruvate [in] (TRANS-RXNAB3-73; location: plasma membrane (sensu Gram-positive Bacteria))
   enzyme: predicted transporter complex of D-mannose/Fructose/a sorbose, encoded by LMRG_02452 + LMRG_02451; evidence: computational
- CDP-ribitol-6-phosphate [in] + pyruvate [in] => CDP-ribitol [out] + phosphoenolpyruvate [in] (TRANS-RXNAB3-13; location: plasma membrane (sensu Gram-positive Bacteria))
   enzyme: CDP-ribitol:poly(ribitol phosphate) ribitol phosphotransferase, encoded by LMRG_00547; located in plasma membrane (sensu Gram-positive Bacteria); evidence: computational
- a β-glucoside [out] + phosphoenolpyruvate [in] => a β-glucoside [in] + pyruvate [in] (TRANS-RXNAB3-64; location: plasma membrane (sensu Gram-positive Bacteria))
   enzyme: predicted transporter complex of a beta-glucoside, encoded by LMRG_02300 + LMRG_02298 + LMRG_02299; evidence: computational
- a β-glucoside [out] + phosphoenolpyruvate [in] => a β-glucoside [in] + pyruvate [in] (TRANS-RXNAB3-40; location: plasma membrane (sensu Gram-positive Bacteria))
   enzyme: FIG008460: PTS system, beta-glucoside-specific, IIA component, encoded by LMRG_01572; evidence: computational
- 6-phospho-β-D-glucosyl-(1,4)-D-glucose [in] + pyruvate [in] => cellobiose [out] + phosphoenolpyruvate [in] (TRANS-RXNAB3-8; location: plasma membrane (sensu Gram-positive Bacteria))
   enzyme: FIG006895: PTS system, lactose/cellobiose specific IIB subunit, encoded by LMRG_02195; evidence: computational
- D-mannose [out] + phosphoenolpyruvate [in] => D-mannose [in] + pyruvate [in] (TRANS-RXNAB3-74; location: plasma membrane (sensu Gram-positive Bacteria))
   enzyme: predicted transporter complex of D-mannose/Fructose/a sorbose, encoded by LMRG_02452 + LMRG_02451; evidence: computational
- fructose [out] + phosphoenolpyruvate [in] => fructose [in] + pyruvate [in] (TRANS-RXNAB3-34; location: plasma membrane (sensu Gram-positive Bacteria))
   enzyme: PTS system, fructose-specific, IIC component, encoded by LMRG_00120; evidence: computational
- sorbose [out] + phosphoenolpyruvate [in] => sorbose [in] + pyruvate [in] (TRANS-RXNAB3-72; location: plasma membrane (sensu Gram-positive Bacteria))
   enzyme: predicted transporter complex of D-mannose/Fructose/a sorbose, encoded by LMRG_02452 + LMRG_02451; evidence: computational
- a β-glucoside [out] + phosphoenolpyruvate [in] => a β-glucoside [in] + pyruvate [in] (TRANS-RXNAB3-28; location: plasma membrane (sensu Gram-positive Bacteria))
   enzyme: FIG172554: PTS system, beta-glucoside-specific, IIA component, encoded by LMRG_02567; evidence: computational
- sorbose [out] + phosphoenolpyruvate [in] => sorbose [in] + pyruvate [in] (TRANS-RXNAB3-53; location: plasma membrane (sensu Gram-positive Bacteria))
   enzyme: PTS system, mannose/fructose/sorbose family, IID component, encoded by LMRG_02453; evidence: computational
- dihydroxyacetone-6-phosphate [in] + pyruvate [in] => dihydroxyacetone [out] + phosphoenolpyruvate [in] (TRANS-RXNAB3-50; location: plasma membrane (sensu Gram-positive Bacteria))
   enzyme: FIG054739: Phosphoenolpyruvate-dihydroxyacetone phosphotransferase (EC 2.7.1.121), subunit DhaM; DHA-specific IIA component, encoded by LMRG_00042; evidence: computational
- heme [in] + ATP [in] + H2O [in] => heme [out] + ADP [in] + phosphate [in] (TRANS-RXNAB3-52; location: plasma membrane (sensu Gram-positive Bacteria))
   enzyme: Heme efflux system ATPase HrtA, encoded by LMRG_02687; evidence: computational
- heme [out] + ATP [in] + H2O [in] => heme [in] + ADP [in] + phosphate [in] (TRANS-RXNAB3-44; location: plasma membrane (sensu Gram-positive Bacteria))
   enzyme: Heme transporter analogous to IsdDEF, ATP-binding protein, encoded by LMRG_01650; evidence: computational
- a maltodextrin [out] + ATP [in] + H2O [in] => a maltodextrin [in] + ADP [in] + phosphate [in] (TRANS-RXNAB3-27; location: plasma membrane (sensu Gram-positive Bacteria))
   enzyme: predicted ATP-driven transporter complex of maltose/a maltodextrin, encoded by LMRG_01277 + LMRG_01278; evidence: computational
   enzyme: ABC transporter, permease protein YbbP clustered with maltose/maltodextrin transporter / Tlr1762 protein, encoded by LMRG_01274; evidence: computational
   enzyme: Maltose/maltodextrin ABC transporter, substrate binding periplasmic protein MalE, encoded by LMRG_01279; evidence: computational
- L-carnitine [out] + ATP [in] + H2O [in] => L-carnitine [in] + ADP [in] + phosphate [in] (TRANS-RXNAB3-66; location: plasma membrane (sensu Gram-positive Bacteria))
   enzyme: predicted ATP-driven transporter complex of CARNITINE/choline, encoded by opuCD (LMRG_00877) + opuCA (LMRG_00880) + opuCC (LMRG_00878) + opuCB (LMRG_00879); evidence: computational
- L-cystine [out] + ATP [in] + H2O [in] => L-cystine [in] + ADP [in] + phosphate [in] (TRANS-RXNAB3-75; location: plasma membrane (sensu Gram-positive Bacteria))
   enzyme: predicted ATP-driven transporter complex of CYSTINE, encoded by LMRG_01495 + LMRG_01496 + LMRG_01498 + LMRG_01494 + LMRG_01497; evidence: computational
- a monosaccharide [out] + ATP [in] + H2O [in] => a monosaccharide [in] + ADP [in] + phosphate [in] (TRANS-RXNAB3-67; location: plasma membrane (sensu Gram-positive Bacteria))
   enzyme: predicted ATP-driven transporter complex of a monosaccharide, encoded by LMRG_00841 + LMRG_00843; evidence: computational
- Mn2+ [out] + ATP [in] + H2O [in] => Mn2+ [in] + ADP [in] + phosphate [in] (TRANS-RXNAB3-62; location: plasma membrane (sensu Gram-positive Bacteria))
   enzyme: predicted ATP-driven transporter complex of MN+2, encoded by LMRG_00994 + LMRG_00995 + LMRG_00996; evidence: computational
- Co2+ [out] + ATP [in] + H2O [in] => Co2+ [in] + ADP [in] + phosphate [in] (TRANS-RXNAB3-51; location: plasma membrane (sensu Gram-positive Bacteria))
   enzyme: ATPase component CbiO of energizing module of cobalt ECF transporter, encoded by LMRG_00653; evidence: computational
- a siderophore [out] + ATP [in] + H2O [in] => a siderophore [in] + ADP [in] + phosphate [in] (TRANS-RXNAB3-31; location: plasma membrane (sensu Gram-positive Bacteria))
   enzyme: predicted ATP-driven transporter complex of Fe3+/a siderophore, encoded by LMRG_01104 + LMRG_01105; evidence: computational
   enzyme: FIG021693: ABC-type Fe3+-siderophore transport system, permease component, encoded by LMRG_01818; evidence: computational
- ferrichrome [out] + ATP [in] + H2O [in] => ferrichrome [in] + ADP [in] + phosphate [in] (TRANS-RXNAB3-7; location: plasma membrane (sensu Gram-positive Bacteria))
   enzyme: Ferrichrome transport ATP-binding protein FhuC (TC 3.A.1.14.3), encoded by LMRG_01107, LMRG_01819; evidence: computational
- multidrug [out] + ATP [in] + H2O [in] => multidrug [in] + ADP [in] + phosphate [in] (TRANS-RXNAB3-39; location: plasma membrane (sensu Gram-positive Bacteria))
   enzyme: predicted ATP-driven transporter complex of multidrug, encoded by LMRG_00291 + LMRG_00290; evidence: computational
   enzyme: FIG001005: ABC-type multidrug transport system, ATPase component, encoded by LMRG_01111; evidence: computational
- a standard α amino acid [out] + ATP [in] + H2O [in] => a standard α amino acid [in] + ADP [in] + phosphate [in] (TRANS-RXNAB3-68; location: plasma membrane (sensu Gram-positive Bacteria))
   enzyme: predicted ATP-driven transporter complex of a standard alpha amino acid, encoded by LMRG_01580 + LMRG_01581, LMRG_02532 + LMRG_02533; evidence: computational
- glycine betaine [out] + ATP [in] + H2O [in] => glycine betaine [in] + ADP [in] + phosphate [in] (TRANS-RXNAB3-76; location: plasma membrane (sensu Gram-positive Bacteria))
   enzyme: predicted ATP-driven transporter complex of glycine betaine, encoded by LMRG_02115 + LMRG_02116; evidence: computational
- choline [out] + ATP [in] + H2O [in] => choline [in] + ADP [in] + phosphate [in] (TRANS-RXNAB3-65; location: plasma membrane (sensu Gram-positive Bacteria))
   enzyme: predicted ATP-driven transporter complex of CARNITINE/choline, encoded by opuCD (LMRG_00877) + opuCA (LMRG_00880) + opuCC (LMRG_00878) + opuCB (LMRG_00879); evidence: computational
- Mo2+ [out] + ATP [in] + H2O [in] => Mo2+ [in] + ADP [in] + phosphate [in] (TRANS-RXNAB3-47; location: plasma membrane (sensu Gram-positive Bacteria))
   enzyme: FIG021644: Molybdenum ABC transporter, periplasmic molybdenum-binding protein ModA (TC 3.A.1.8.1), encoded by LMRG_00502; evidence: computational
   enzyme: FIG002742: Molybdenum transport ATP-binding protein ModC (TC 3.A.1.8.1), encoded by LMRG_00500; evidence: computational
- Fe3+ [out] + ATP [in] + H2O [in] => Fe3+ [in] + ADP [in] + phosphate [in] (TRANS-RXNAB3-32; location: plasma membrane (sensu Gram-positive Bacteria))
   enzyme: predicted ATP-driven transporter complex of Fe3+/a siderophore, encoded by LMRG_01104 + LMRG_01105; evidence: computational
   enzyme: FIG021693: ABC-type Fe3+-siderophore transport system, permease component, encoded by LMRG_01818; evidence: computational
- an oligopeptide [out] + ATP [in] + H2O [in] => an oligopeptide [in] + ADP [in] + phosphate [in] (TRANS-RXNAB3-16; location: plasma membrane (sensu Gram-positive Bacteria))
   enzyme: cysteine transport associated protein, encoded by ctaP (LMRG_02384); located in plasma membrane (sensu Gram-positive Bacteria); evidence: computational
   enzyme: FIG024537: Oligopeptide ABC transporter, periplasmic oligopeptide-binding protein oppA (TC 3.A.1.5.1), encoded by LMRG_01636, LMRG_02699, LMRG_02397, LMRG_01193; evidence: computational
   enzyme: Oligopeptide ABC transporter, permease protein, encoded by LMRG_02386; evidence: computational
   enzyme: predicted ATP-driven transporter complex of an oligopeptide, encoded by LMRG_01640 + LMRG_01639; evidence: computational
- a cation [out] + ATP [in] + H2O [in] => a cation [in] + ADP [in] + phosphate [in] (TRANS-RXNAB3-46; location: plasma membrane (sensu Gram-positive Bacteria))
   enzyme: FIG008902: cation-transporting ATPase, encoded by LMRG_02243; evidence: computational
   enzyme: Calcium-transporting ATPase, encoded by lmcA1 (LMRG_02264); evidence: experimental, PMID 21047776
- N-acetyl-α-D-glucosamine [out] + ATP [in] + H2O [in] => N-acetyl-α-D-glucosamine [in] + ADP [in] + phosphate [in] (TRANS-RXNAB3-69; location: plasma membrane (sensu Gram-positive Bacteria))
   enzyme: predicted ATP-driven transporter complex of CPD-12541, encoded by LMRG_02744 + LMRG_02745 + LMRG_02746; evidence: computational
- a sugar [out] + ATP [in] + H2O [in] => a sugar [in] + ADP [in] + phosphate [in] (TRANS-RXNAB3-4; location: plasma membrane (sensu Gram-positive Bacteria))
   enzyme: FIG172571: Sugar ABC transporter, sugar-binding protein, encoded by LMRG_00456; evidence: computational
   enzyme: predicted ATP-driven transporter complex of a sugar, encoded by LMRG_02284 + LMRG_02282 + LMRG_02283; evidence: computational
   enzyme: Multiple sugar ABC transporter, ATP-binding protein, encoded by LMRG_02597; evidence: computational
   enzyme: FIG023918: Sugar ABC transporter, periplasmic sugar-binding protein, encoded by LMRG_02541; evidence: computational
   enzyme: sugar ABC transport system, permease protein, encoded by LMRG_02540; evidence: computational
   enzyme: ABC-type sugar transport system, periplasmic binding protein YcjN, encoded by LMRG_01859; evidence: computational
   enzyme: FIG007137: Multiple sugar ABC transporter, substrate-binding protein, encoded by LMRG_01155; evidence: computational
- L-ascorbate [out] + H+ [out] => L-ascorbate [in] + H+ [in] (TRANS-RXNAB3-2; location: plasma membrane (sensu Gram-positive Bacteria))
   enzyme: Xanthine/uracil/thiamine/ascorbate permease family protein, encoded by LMRG_01577, LMRG_00255; evidence: computational
- a standard α amino acid [out] + H+ [out] => a standard α amino acid [in] + H+ [in] (TRANS-RXNAB3-30; location: plasma membrane (sensu Gram-positive Bacteria))
   enzyme: FIG007286: amino acid permease family protein, encoded by LMRG_00332, LMRG_01779; evidence: computational
   enzyme: Amino acid permease, encoded by LMRG_01284; located in plasma membrane (sensu Gram-positive Bacteria); evidence: computational
- allantoin [out] + H+ [out] => allantoin [in] + H+ [in] (TRANS-RXNAB3-14; location: plasma membrane (sensu Gram-positive Bacteria))
   enzyme: Cytosine/purine/uracil/thiamine/allantoin permease family protein, encoded by LMRG_00148; located in plasma membrane (sensu Gram-positive Bacteria); evidence: computational
- phosphate [out] + Na+ [out] => phosphate [in] + Na+ [in] (TRANS-RXNAB3-42; location: plasma membrane (sensu Gram-positive Bacteria))
   enzyme: Na/Pi cotransporter II-related protein, encoded by LMRG_02251; evidence: computational
- heme [in] + H+ [in] <=> heme [out] + H+ [out] (TRANS-RXNAB3-22; location: plasma membrane (sensu Gram-positive Bacteria))
   enzyme: Heme efflux system permease HrtB, encoded by LMRG_02686; evidence: computational
   enzyme: Heme transporter IsdDEF, permease component IsdF, encoded by LMRG_01649; evidence: computational
- glycerol [out] + H+ [out] => glycerol [in] + H+ [in] (TRANS-RXNAB3-11; location: plasma membrane (sensu Gram-positive Bacteria))
   enzyme: Glycerol uptake facilitator protein @ Propanediol diffusion facilitator, encoded by LMRG_00610; located in plasma membrane (sensu Gram-positive Bacteria); evidence: computational
   enzyme: Glycerol uptake facilitator protein, encoded by LMRG_01431; located in plasma membrane (sensu Gram-positive Bacteria); evidence: computational
- ethanolamine [out] + H+ [out] => ethanolamine [in] + H+ [in] (TRANS-RXNAB3-26; location: plasma membrane (sensu Gram-positive Bacteria))
   enzyme: Ethanolamine permease, encoded by LMRG_00632; located in plasma membrane (sensu Gram-positive Bacteria); evidence: computational
- oxalate [out] + formate [in] => oxalate [in] + formate [out] (TRANS-RXNAB3-61; location: plasma membrane (sensu Gram-positive Bacteria))
   enzyme: FIG008145: Oxalate/formate antiporter, encoded by LMRG_01661; evidence: computational
- a teichoic acid [out] + H+ [out] => a teichoic acid [in] + H+ [in] (TRANS-RXNAB3-35; location: plasma membrane (sensu Gram-positive Bacteria))
   enzyme: Teichoic acid translocation permease protein TagG, encoded by LMRG_00536; evidence: computational
- thiamin [out] + H+ [out] => thiamin [in] + H+ [in] (TRANS-RXNAB3-3; location: plasma membrane (sensu Gram-positive Bacteria))
   enzyme: Cytosine/purine/uracil/thiamine/allantoin permease family protein, encoded by LMRG_00148; located in plasma membrane (sensu Gram-positive Bacteria); evidence: computational
   enzyme: Xanthine/uracil/thiamine/ascorbate permease family protein, encoded by LMRG_00255, LMRG_01577; evidence: computational
- an oligopeptide [out] + H+ [out] => an oligopeptide [in] + H+ [in] (TRANS-RXNAB3-17; location: plasma membrane (sensu Gram-positive Bacteria))
   enzyme: FIG003184: Oligopeptide transport system permease protein oppC (TC 3.A.1.5.1), encoded by LMRG_01638, LMRG_02607; evidence: computational
   enzyme: FIG003336: Oligopeptide transport system permease protein oppB (TC 3.A.1.5.1), encoded by LMRG_02385, LMRG_01637; evidence: computational
- agmatine [out] + putrescine [in] => agmatine [in] + putrescine [out] (TRANS-RXNAB3-41; location: plasma membrane (sensu Gram-positive Bacteria))
   enzyme: Agmatine/putrescine antiporter, associated with agmatine catabolism, encoded by LMRG_02466; evidence: computational
- 4-oxalocrotonate [out] + H+ [out] => 4-oxalocrotonate [in] + H+ [in] (TRANS-RXNAB3-18; location: plasma membrane (sensu Gram-positive Bacteria))
   enzyme: 4-oxalocrotonate tautomerase (EC 5.3.2.-); Xylose transport system permease protein xylH, encoded by LMRG_02705; evidence: computational
- xanthine [out] + uracil [out] => xanthine [in] + uracil [in] (TRANS-RXNAB3-49; location: plasma membrane (sensu Gram-positive Bacteria))
   enzyme: FIG007973: xanthine/uracil permease family protein, encoded by LMRG_00992; evidence: computational
- a purine [out] + H+ [out] => a purine [in] + H+ [in] (TRANS-RXNAB3-15; location: plasma membrane (sensu Gram-positive Bacteria))
   enzyme: Cytosine/purine/uracil/thiamine/allantoin permease family protein, encoded by LMRG_00148; located in plasma membrane (sensu Gram-positive Bacteria); evidence: computational
- sulfate [out] + H+ [out] => sulfate [in] + H+ [in] (TRANS-RXNAB3-57; location: plasma membrane (sensu Gram-positive Bacteria))
   enzyme: FIG005216: Sulfate permease, encoded by LMRG_02321; evidence: computational
- 3,5-dimethoxytoluene [out] + H+ [out] => 3,5-dimethoxytoluene [in] + H+ [in] (TRANS-RXNAB3-60; location: plasma membrane (sensu Gram-positive Bacteria))
   enzyme: FIG002576: Permease of the drug/metabolite transporter (DMT) superfamily, encoded by LMRG_00176; evidence: computational
- Mo2+ [out] + H+ [out] => Mo2+ [in] + H+ [in] (TRANS-RXNAB3-1; location: plasma membrane (sensu Gram-positive Bacteria))
   enzyme: FIG002718: Molybdenum transport system permease protein ModB (TC 3.A.1.8.1), encoded by LMRG_00501; evidence: computational
- Na+ [in] + H+ [in] <=> Na+ [out] + H+ [out] (TRANS-RXNAB3-29; location: plasma membrane (sensu Gram-positive Bacteria))
   enzyme: FIG006907: Na+ driven multidrug efflux pump, encoded by LMRG_00288; evidence: computational
   enzyme: sodium-dependent transporter, encoded by LMRG_02510; evidence: computational
- D-alanine [out] => D-alanine [in] (TRANS-RXNAB3-20; location: plasma membrane (sensu Gram-positive Bacteria))
   enzyme: D-serine/D-alanine/glycine transporter, encoded by LMRG_00475; located in plasma membrane (sensu Gram-positive Bacteria); evidence: computational
- glycine betaine [out] => glycine betaine [in] (TRANS-RXNAB3-48; location: plasma membrane (sensu Gram-positive Bacteria))
   enzyme: Glycine betaine transporter OpuD, encoded by LMRG_01243; evidence: computational
- a sugar phosphate [out] => a sugar phosphate [in] (TRANS-RXNAB3-24; location: plasma membrane (sensu Gram-positive Bacteria))
   enzyme: Sugar phosphate transporter, encoded by hpt (LMRG_02261); evidence: computational
- thiamin [out] => thiamin [in] (TRANS-RXNAB3-12; location: plasma membrane (sensu Gram-positive Bacteria))
   enzyme: FIG011622: Substrate-specific component ThiT of thiamin ECF transporter, encoded by LMRG_00881; evidence: computational
- D-serine [out] => D-serine [in] (TRANS-RXNAB3-21; location: plasma membrane (sensu Gram-positive Bacteria))
   enzyme: D-serine/D-alanine/glycine transporter, encoded by LMRG_00475; located in plasma membrane (sensu Gram-positive Bacteria); evidence: computational
- a sugar [out] => a sugar [in] (TRANS-RXNAB3-59; location: plasma membrane (sensu Gram-positive Bacteria))
   enzyme: FIG013146: sugar transporter, encoded by LMRG_00116; evidence: computational
- heme [out] => heme [in] (TRANS-RXNAB3-58; location: plasma membrane (sensu Gram-positive Bacteria))
   enzyme: Heme transporter IsdDEF, lipoprotein IsdE, encoded by LMRG_01648; evidence: computational
- ATP [in] => ATP [out] (TRANS-RXNAB3-45; location: plasma membrane (sensu Gram-positive Bacteria))
   enzyme: FIG017059: Lipid A export ATP-binding/permease protein MsbA, encoded by LMRG_01945; evidence: computational
- glycine [out] => glycine [in] (TRANS-RXNAB3-19; location: plasma membrane (sensu Gram-positive Bacteria))
   enzyme: D-serine/D-alanine/glycine transporter, encoded by LMRG_00475; located in plasma membrane (sensu Gram-positive Bacteria); evidence: computational
- a cation [in] => a cation [out] (TRANS-RXNAB3-23; location: plasma membrane (sensu Gram-positive Bacteria))
   enzyme: cation efflux protein, encoded by LMRG_01601; located in plasma membrane (sensu Gram-positive Bacteria); evidence: computational
   enzyme: FIG008154: cation efflux family protein, encoded by LMRG_02771; evidence: computational
- D-glucose [out] => D-glucose [in] (TRANS-RXNAB3-38; location: plasma membrane (sensu Gram-positive Bacteria))
   enzyme: glucose uptake protein, encoded by LMRG_02414, LMRG_02741; evidence: computational
- CDP-glycerol [out] => CDP-glycerol [in] (TRANS-RXNAB3-25; location: plasma membrane (sensu Gram-positive Bacteria))
   enzyme: CDP-glycerol: glycerophosphate glycerophosphotransferase, encoded by tagB (LMRG_00550); evidence: computational
- L-histidine [out] => L-histidine [in] (TRANS-RXNAB3-10; location: plasma membrane (sensu Gram-positive Bacteria))
   enzyme: Sensor histidine kinase colocalized with HrtAB transporter, encoded by LMRG_02685; evidence: computational
- riboflavin [out] => riboflavin [in] (TRANS-RXNAB3-37; location: plasma membrane (sensu Gram-positive Bacteria))
   enzyme: Substrate-specific component RibU of riboflavin ECF transporter, encoded by LMRG_01092; evidence: computational
- sulfate [out] => sulfate [in] (TRANS-RXNAB3-36; location: plasma membrane (sensu Gram-positive Bacteria))
   enzyme: sulfate transporter family protein, encoded by LMRG_00205; evidence: computational
